Reaction: testololactone + A + H2O = AH2 + androst-4-ene-3,17-dione + O2
Not balanced or not checked.

The same reaction in each source database:
- ModelSEED: O2 + Androstenedione + AH2 = H2O + Testololactone + A

Names: Androst-4-ene-3,17-dione,hydrogen-donor:oxygen oxidoreductase (13-hydroxylating, lactonizing); (13-hydroxylating, lactonizing); Androst-4-ene-3,17-dione,hydrogen-donor:oxygen oxidoreductase; R01833; androst-4-ene-3,17-dione monooxygenase
EC numbers: 1.14.99.12 (androst-4-ene-3,17-dione monooxygenase)
Source identifiers: ModelSEED rxn06052
MetaNetX MNXR189459
